Molecular Targets and Signaling Pathways of microRNA-122 in Hepatocellular Carcinoma
Molecular Targets and Signaling Pathways of microRNA-122 in Hepatocellular Carcinoma. Kwang-Hoon Chun. Pharmaceutics. 2022 Jul;14(7):1380. PMC9316959, F3

Regulation of MYC signaling pathway and Bcl family proteins by miR-122. miR-122 and MYC reciprocally regulate each other. MYC bound with CLIC1 suppresses the transcription of miR-122, whereas miR-122 downregulates CLIC1, E2F1, and TFDP2, leading to the suppression of the MYC signaling pathway. miR-122 can suppress the expression of the prosurvival Bcl family protein, Bcl-ω, and MYC-induced Bcl-2 expression, which could enhance the action of proapoptotic Bcl family members.

Possible Homo sapiens genes, matched automatically to the figure's text: E2F1, TFDP2, MYC, BAX
Possible Mus musculus genes, matched automatically to the figure's text: E2f1, Tfdp2, Myc, Bax
